Target: NRXN1
Organism: Homo sapiens
Identifier: P58400
Protein name: Neurexin-1-beta

Regulation collected from pathway and interaction resources:
NLGN1 (Neuroligin-1) activates NRXN1 [BioGRID, CellPhoneDB, CellTalkDB, EMBRACE, Fantom5, HINT, HPMR, HPRD, ICELLNET, Ramilowski2015, SIGNOR, STRING, Wang, connectomeDB2020, iTALK; PMID 14522992, 8576240, 12796785, 22750515, 145, 18923512]
NLGN3 (Neuroligin-3) activates NRXN1 [CellPhoneDB, CellTalkDB, Fantom5, HPMR, HPRD, Ramilowski2015, SIGNOR, STRING, Wang, connectomeDB2020, iTALK; PMID 8576240, 9325340, 933, 18923512]
CASK (Peripheral plasma membrane protein CASK) acts on NRXN1 [HPRD, PhosphoPoint, PhosphoSite; PMID 11036064, 8786425, 18423203]
NLGN2 (Neuroligin-2) activates NRXN1 [CellPhoneDB, CellTalkDB, EMBRACE, Fantom5, HPMR, HPRD, Ramilowski2015, SIGNOR, Wang, connectomeDB2020, iTALK; PMID 85762408576240, 8576240, 18923512]
NLGN4X (Neuroligin-4, X-linked) activates NRXN1 [CellPhoneDB, SIGNOR, connectomeDB2020; PMID 18923512, 20543817]
NXPH1 (Neurexophilin-1) activates NRXN1 [CellTalkDB, EMBRACE, Fantom5, HPMR, HPRD, Ramilowski2015, SIGNOR, Wang, connectomeDB2020, iTALK; PMID 8699246, 9856994]
NXPH3 (Neurexophilin-3) activates NRXN1 [CellTalkDB, EMBRACE, Fantom5, HPMR, HPRD, Ramilowski2015, Wang, connectomeDB2020, iTALK; PMID 98569949856994, 9856994]
APBA1 (Amyloid-beta A4 precursor protein-binding family A member 1) activates NRXN1 [HPRD, SIGNOR; PMID 11036064]
APBA2 (Amyloid-beta A4 precursor protein-binding family A member 2) activates NRXN1 [HPRD, SIGNOR; PMID 11036064]
CAV3+DAG1+DMD+DTNA+DTNB+LAMA2+NOS1+SGCA+SGCB+SGCD+SGCG+SNTA1+SNTB1+SNTB2+SNTG1+SNTG2 complex activates NRXN1 [SIGNOR; PMID 11470830]
KHDRBS1 (KH domain-containing, RNA-binding, signal transduction-associated protein 1) activates NRXN1 [SIGNOR; PMID 22196734]
NLGN4Y (Neuroligin-4, Y-linked) activates NRXN1 [CellPhoneDB, SIGNOR; PMID 18923512]
NXPH2 (Neurexophilin-2) acts on NRXN1 [CellTalkDB, Cellinker, EMBRACE, Fantom5, HPRD, Ramilowski2015, connectomeDB2020, iTALK; PMID 8699246]
RPH3A (Rabphilin-3A) acts on NRXN1 [CellTalkDB, Cellinker, EMBRACE, Fantom5, HPRD, Ramilowski2015, connectomeDB2020, iTALK; PMID 8901523]
STXBP1 (Syntaxin-binding protein 1) activates NRXN1 [SIGNOR; PMID 11036064]
SYTL3 (Synaptotagmin-like protein 3) acts on NRXN1 [CellTalkDB, Cellinker, EMBRACE, Fantom5, HPRD, Ramilowski2015, iTALK; PMID 11243866]
ASH1L (Histone-lysine N-methyltransferase ASH1L) represses transcription of NRXN1 [SIGNOR; PMID 27229316]
TCF4 (Transcription factor 4) induces transcription of NRXN1 [ReMap, SIGNOR, TRRUST, DoRothEA confidence A; PMID 22777675]
Phosphorylation at Ser424 by CASK [PhosphoSite]
Phosphorylation at Ser425 by CASK [PhosphoSite]
Phosphorylation at Ser428 by CASK [PhosphoSite]
Binding partners, no direction known: MACF1 [HPRD, SPIKE; PMID 12421765, 17145710]; MACF1 [HPRD, SPIKE; PMID 12421765, 17145710]; MYO16 [HPRD, SPIKE; PMID 12421765]; PDZD2 [HPRD, SPIKE; PMID 12421765, 17145710]; SIPA1L1 [HPRD, SPIKE; PMID 12421765, 17145710]

Intercellular roles and location: adhesion, cell adhesion, cell surface, cell surface ligand, extracellular, intracellular, ligand, plasma membrane, plasma membrane transmembrane, receptor, transmembrane, transmembrane predicted
SIGNOR pathways: Neurotransmitters release